MNXR171445: (2E,6E)-farnesyl diphosphate 10-C-methyltransferase (cyclyzing, pre-sodorifen diphosphate producing)

Reaction: S-adenosyl-L-homocysteine + H(+) + pre-sodorifen diphosphate = S-adenosyl-L-methionine + (2E,6E)-farnesyl diphosphate
Mass and charge balanced.
Compounds:
- S-adenosyl-L-homocysteine (MNXM1102167; chebi:57856), C14H20N6O5S, charge 0, SMILES NC1=NC=NC2=C1N=CN2[C@@H]1O[C@H](CSCC[C@H]([NH3+])C(=O)[O-])[C@@H](O)[C@H]1O
- H(+) (MNXM1; mnx:PROTON), H, charge 1, SMILES [H+]
- pre-sodorifen diphosphate (MNXM747294; chebi:143612), C16H27O7P2, charge -3, SMILES CC1=C(C)[C@@](C)(CC/C(C)=C/COP(=O)([O-])OP(=O)([O-])[O-])[C@H](C)[C@H]1C
- S-adenosyl-L-methionine (MNXM1363767; chebi:59789), C15H23N6O5S, charge 1, SMILES C[S+](CC[C@H]([NH3+])C(=O)[O-])C[C@H]1O[C@@H](N2C=NC3=C2N=CN=C3N)[C@H](O)[C@@H]1O
- (2E,6E)-farnesyl diphosphate (MNXM1363833; chebi:175763), C15H25O7P2, charge -3, SMILES CC(C)=CCC/C(C)=C/CC/C(C)=C/COP(=O)([O-])OP(=O)([O-])[O-]
EC numbers: 2.1.1.363 (pre-sodorifen synthase)

The same reaction in each source database:
- KEGG R12524 ((2E,6E)-farnesyl diphosphate 10-C-methyltransferase (cyclyzing, pre-sodorifen diphosphate producing)): S-Adenosyl-L-methionine + trans,trans-Farnesyl diphosphate <=> S-Adenosyl-L-homocysteine + Pre-sodorifen diphosphate
- MetaCyc RXN-20720: S-adenosyl-L-methionine + (2E,6E)-farnesyl diphosphate => pre-sodorifen diphosphate + S-adenosyl-L-homocysteine + H+
- Rhea 60120: (2E,6E)-farnesyl diphosphate + S-adenosyl-L-methionine = pre-sodorifen diphosphate + S-adenosyl-L-homocysteine + H(+)
